aaeXAB
Escherichia coli K-12 MG1655, RegulonDB 14.5

Location: 3386221-3389337, reverse strand
Promoter sequences: the transcription start is the capital letter

Genes in order:
1. aaeX (b3242): DUF1656 domain-containing protein AaeX
2. aaeA (b3241): aromatic carboxylic acid efflux pump membrane fusion protein
3. aaeB (b3240): aromatic carboxylic acid efflux pump subunit AaeB

Transcription units:
- aaeX, aaeA, aaeB, from promoter aaeXp, start -93 from aaeX, sequence tcacataatatagataacagcataacagttacgctaatatattaaatatcaatctacagcAatgttgctctcgcccggctt; activated by CRP-cyclic-AMP, AaeR. Weak evidence.
